sodium arsenite (part 11 of 23)
Mus musculus, Comparative Toxicogenomics Database, MeSH C017947

- Curcumin inhibits the reaction [sodium arsenite results in increased phosphorylation of MAPK9 protein] (PMID 34272803)
- Drugs, Chinese Herbal inhibits the reaction [sodium arsenite results in increased expression of MAPK9 protein modified form] (PMID 28757890)
- MAPK9 protein promotes the reaction [sodium arsenite results in increased cleavage of PARP1 protein] (PMID 16973625)
- sodium arsenite results in increased phosphorylation of and results in increased activity of MAPK9 protein (PMID 23143138)
- Acetylcysteine inhibits the reaction [sodium arsenite results in increased expression of and results in increased phosphorylation of MAPKAPK2 protein] (PMID 21911445)
- SB 203580 inhibits the reaction [sodium arsenite results in increased activity of MAPKAPK2 protein] (PMID 10704466)
- sodium arsenite results in increased expression of and results in increased phosphorylation of MAPKAPK2 protein (PMID 21911445)
- [sodium arsenate co-treated with sodium arsenite co-treated with monomethylarsonic acid co-treated with Cacodylic Acid] results in decreased expression of MCHR1 mRNA (PMID 34876320)
- [[sodium arsenite results in increased abundance of Arsenic] which co-treated with Benzo(a)pyrene] results in increased expression of MCL1 protein (PMID 32802178)
- [sodium arsenate co-treated with sodium arsenite co-treated with monomethylarsonic acid co-treated with Cacodylic Acid] results in decreased expression of MCPT1 mRNA (PMID 34876320)
- [sodium arsenate co-treated with sodium arsenite co-treated with monomethylarsonic acid co-treated with Cacodylic Acid] results in decreased expression of MCPT2 mRNA (PMID 34876320)
- Taurodeoxycholic Acid inhibits the reaction [sodium arsenite results in increased expression of MDM2 mRNA] (PMID 39232337)
- [sodium arsenite results in increased abundance of Arsenic] which results in decreased expression of ME1 mRNA (PMID 32045263)
- [sodium arsenate co-treated with sodium arsenite co-treated with monomethylarsonic acid co-treated with Cacodylic Acid] results in increased expression of MEF2C mRNA (PMID 34876320)
- Taurodeoxycholic Acid inhibits the reaction [sodium arsenite results in increased expression of MEIG1 mRNA] (PMID 39232337)
- [sodium arsenate co-treated with sodium arsenite co-treated with monomethylarsonic acid co-treated with Cacodylic Acid] results in increased expression of MEIOC mRNA (PMID 34876320)
- [Folic Acid co-treated with sodium arsenite] results in decreased methylation of MEST mRNA (PMID 22959928)
- METTL3 promotes the reaction [sodium arsenite results in increased expression of NREP protein] (PMID 37742376)
- METTL3 promotes the reaction [sodium arsenite results in increased methylation of NREP mRNA] (PMID 37742376)
- METTL3 protein affects the reaction [sodium arsenite results in increased expression of RPS21 protein] (PMID 37061066)
- METTL3 protein affects the reaction [sodium arsenite results in increased expression of UBA52 protein] (PMID 37061066)
- METTL3 protein inhibits the reaction [sodium arsenite results in increased expression of PTGS2 protein] (PMID 39667319)
- [sodium arsenite co-treated with Benzo(a)pyrene] results in increased expression of METTL3 protein (PMID 37972769)
- [sodium arsenate co-treated with sodium arsenite co-treated with monomethylarsonic acid co-treated with Cacodylic Acid] results in decreased expression of MEXIS mRNA (PMID 34876320)
- [sodium arsenate co-treated with sodium arsenite co-treated with monomethylarsonic acid co-treated with Cacodylic Acid] results in increased expression of MFGE8 mRNA (PMID 34876320)
- [sodium arsenate co-treated with sodium arsenite co-treated with monomethylarsonic acid co-treated with Cacodylic Acid] results in decreased expression of MFSD12 mRNA (PMID 34876320)
- [sodium arsenate co-treated with sodium arsenite co-treated with monomethylarsonic acid co-treated with Cacodylic Acid] results in decreased expression of MFSD2B mRNA (PMID 34876320)
- [sodium arsenite results in increased abundance of Arsenic] which results in increased expression of MIR106B mRNA (PMID 34952004)
- MIR129 mRNA affects the reaction [[sodium arsenite results in increased abundance of Arsenic] which results in increased secretion of TNF protein] (PMID 34952004)
- [sodium arsenite results in increased abundance of Arsenic] which results in decreased methylation of MIR129 promoter (PMID 34952004)
- [sodium arsenite results in increased abundance of Arsenic] which results in increased expression of MIR129 mRNA (PMID 34952004)
- [sodium arsenite results in increased abundance of Arsenic] which results in decreased expression of MIR135B mRNA (PMID 34952004)
- [Vitamin B 12 co-treated with Folic Acid] inhibits the reaction [sodium arsenite results in decreased expression of MIR142] (PMID 37301390)
- [sodium arsenate co-treated with sodium arsenite co-treated with monomethylarsonic acid co-treated with Cacodylic Acid] results in decreased expression of MIR145A mRNA (PMID 34876320)
- [sodium arsenite results in increased abundance of arsenite] which results in increased expression of MIR146A mRNA (PMID 31555879)
- [sodium arsenite co-treated with Cadmium Chloride co-treated with lead acetate] results in increased expression of MIR154 mRNA (PMID 24080485)
- [sodium arsenite results in increased abundance of Arsenic] which results in decreased expression of MIR155 mRNA (PMID 34952004)
- [sodium arsenate co-treated with sodium arsenite co-treated with monomethylarsonic acid co-treated with Cacodylic Acid] results in increased expression of MIR155HG mRNA (PMID 34876320)
- [sodium arsenate co-treated with sodium arsenite co-treated with monomethylarsonic acid co-treated with Cacodylic Acid] results in decreased expression of MIR192 mRNA (PMID 34876320)
- [sodium arsenite results in increased abundance of Arsenic] which results in increased expression of MIR1928 mRNA (PMID 34952004)
- [sodium arsenite results in increased abundance of Arsenic] which results in decreased expression of MIR1932 mRNA (PMID 34952004)
- [sodium arsenite results in increased abundance of Arsenic] which results in decreased expression of MIR1934 mRNA (PMID 34952004)
- [sodium arsenite results in increased abundance of Arsenic] which results in decreased expression of MIR1951 mRNA (PMID 34952004)
- [sodium arsenite results in increased abundance of Arsenic] which results in decreased expression of MIR1953 mRNA (PMID 34952004)
- [sodium arsenite results in increased abundance of Arsenic] which results in increased expression of MIR200A mRNA (PMID 34952004)
- [sodium arsenite co-treated with Cadmium Chloride co-treated with lead acetate] results in increased expression of MIR204 mRNA (PMID 24080485)
- [sodium arsenite co-treated with Cadmium Chloride co-treated with lead acetate] results in increased expression of MIR222 mRNA (PMID 24080485)
- [sodium arsenite co-treated with Cadmium Chloride co-treated with lead acetate] results in increased expression of MIR27B mRNA (PMID 24080485)
- [sodium arsenite results in increased abundance of Arsenic] which results in increased expression of MIR28 mRNA (PMID 34952004)
- [sodium arsenite results in increased abundance of Arsenic] which results in decreased expression of MIR28A mRNA (PMID 34952004)
- [sodium arsenite results in increased abundance of Arsenic] which results in decreased expression of MIR294 mRNA (PMID 34952004)
- [sodium arsenite results in increased abundance of Arsenic] which results in increased expression of MIR30D mRNA (PMID 34952004)
- [sodium arsenite results in increased abundance of Arsenic] which results in increased expression of MIR328 mRNA (PMID 34952004)
- [sodium arsenite results in increased abundance of Arsenic] which results in increased expression of MIR331 mRNA (PMID 34952004)
- [sodium arsenite results in increased abundance of Arsenic] which results in decreased expression of MIR339 mRNA (PMID 34952004)
- Plant Extracts inhibits the reaction [sodium arsenite results in increased expression of MIR34A mRNA] (PMID 27723467)
- TRP53 protein promotes the reaction [Plant Extracts inhibits the reaction [sodium arsenite results in increased expression of MIR34A mRNA]] (PMID 27723467)
- [sodium arsenite co-treated with Cadmium Chloride co-treated with lead acetate] results in increased expression of MIR375 mRNA (PMID 24080485)
- [sodium arsenite co-treated with Cadmium Chloride co-treated with lead acetate] results in increased expression of MIR376C mRNA (PMID 24080485)
- [sodium arsenite co-treated with Cadmium Chloride co-treated with lead acetate] results in increased expression of MIR379 mRNA (PMID 24080485)
- [sodium arsenite results in increased abundance of Arsenic] which results in decreased expression of MIR582 mRNA (PMID 34952004)
- [sodium arsenite results in increased abundance of Arsenic] which results in decreased expression of MIR674 mRNA (PMID 34952004)
- [sodium arsenite results in increased abundance of Arsenic] which results in decreased expression of MIR687 mRNA (PMID 34952004)
- [sodium arsenite results in increased abundance of Arsenic] which results in decreased expression of MIR694 mRNA (PMID 34952004)
- [sodium arsenite results in increased abundance of Arsenic] which results in decreased expression of MIR697 mRNA (PMID 34952004)
- [sodium arsenite results in increased abundance of Arsenic] which results in increased expression of MIR706 mRNA (PMID 34952004)
- [sodium arsenite results in increased abundance of Arsenic] which results in decreased expression of MIR763 mRNA (PMID 34952004)
- [sodium arsenate co-treated with sodium arsenite co-treated with monomethylarsonic acid co-treated with Cacodylic Acid] results in decreased expression of MKX mRNA (PMID 34876320)
- [sodium arsenite results in increased expression of MMP14 protein] which results in increased activity of MMP2 protein (PMID 18569616)
- [sodium arsenite results in increased expression of MMP14 protein] which results in increased expression of MMP2 protein modified form (PMID 18569616)
- Melatonin inhibits the reaction [sodium arsenite results in increased expression of MMP2 protein] (PMID 29763682)
- [sodium arsenite results in increased abundance of Arsenic] which results in increased secretion of MMP2 protein (PMID 37527016)
- [sodium arsenite results in increased susceptibility to [9,10-Dimethyl-1,2-benzanthracene co-treated with Tetradecanoylphorbol Acetate]] which results in increased expression of MMP9 protein (PMID 35364107)
- [sodium arsenate co-treated with sodium arsenite co-treated with monomethylarsonic acid co-treated with Cacodylic Acid] results in increased expression of MNDAL mRNA (PMID 34876320)
- A73025 inhibits the reaction [sodium arsenite results in increased activity of MPO protein] (PMID 39653196)
- Curcumin inhibits the reaction [sodium arsenite results in increased expression of MPO protein] (PMID 34272803, 38141737)
- [sodium arsenate co-treated with sodium arsenite co-treated with monomethylarsonic acid co-treated with Cacodylic Acid] results in decreased expression of MPTX2 mRNA (PMID 34876320)
- salvin inhibits the reaction [sodium arsenite results in decreased expression of MPZL2 mRNA] (PMID 35202923)
- [sodium arsenite results in increased abundance of Arsenic] which results in decreased expression of MRC1 mRNA (PMID 35777461)
- [sodium arsenate co-treated with sodium arsenite co-treated with monomethylarsonic acid co-treated with Cacodylic Acid] results in decreased expression of MROH6 mRNA (PMID 34876320)
- [sodium arsenate co-treated with sodium arsenite co-treated with monomethylarsonic acid co-treated with Cacodylic Acid] results in decreased expression of MROH7 mRNA (PMID 34876320)
- [sodium arsenate co-treated with sodium arsenite co-treated with monomethylarsonic acid co-treated with Cacodylic Acid] results in increased expression of MS4A1 mRNA (PMID 34876320)
- [sodium arsenate co-treated with sodium arsenite co-treated with monomethylarsonic acid co-treated with Cacodylic Acid] results in increased expression of MS4A18 mRNA (PMID 34876320)
- [sodium arsenate co-treated with sodium arsenite co-treated with monomethylarsonic acid co-treated with Cacodylic Acid] results in increased expression of MS4A4B mRNA (PMID 34876320)
- [sodium arsenate co-treated with sodium arsenite co-treated with monomethylarsonic acid co-treated with Cacodylic Acid] results in increased expression of MS4A6B mRNA (PMID 34876320)
- [[lead acetate results in increased abundance of Lead] co-treated with [sodium arsenite results in increased abundance of Arsenic]] results in decreased expression of MSMO1 mRNA (PMID 38157908)
- [[lead acetate results in increased abundance of Lead] co-treated with [sodium arsenite results in increased abundance of Arsenic]] results in decreased expression of MSMO1 protein (PMID 38157908)
- [sodium arsenate co-treated with sodium arsenite co-treated with monomethylarsonic acid co-treated with Cacodylic Acid] results in increased expression of MSTO1 mRNA (PMID 34876320)
- A73025 inhibits the reaction [sodium arsenite results in increased expression of MT1 mRNA] (PMID 39653196)
- [Dietary Fats co-treated with sodium arsenite] results in increased expression of MT1 mRNA (PMID 28283972)
- [[lead chloride results in increased abundance of Lead] co-treated with [sodium arsenite results in increased abundance of Arsenic]] results in increased expression of MT1 protein (PMID 32179164)
- [methylmercuric chloride co-treated with [sodium arsenite results in increased abundance of Arsenic]] results in increased expression of MT1 protein (PMID 32179164)
- MT1 affects the susceptibility to [Cadmium Chloride co-treated with sodium arsenite] (PMID 10924798)
- MT1 gene mutant form affects the reaction [sodium arsenite results in increased expression of MTF1 mRNA] (PMID 25485709)
- MT1 gene mutant form results in increased susceptibility to sodium arsenite (PMID 25485709)
- [sodium arsenate co-treated with sodium arsenite co-treated with monomethylarsonic acid co-treated with Cacodylic Acid] results in increased expression of MT1 mRNA (PMID 34876320)
- [Dietary Fats co-treated with sodium arsenite] results in increased expression of MT2 mRNA (PMID 28283972)
- [[lead acetate results in increased abundance of Lead] co-treated with [sodium arsenite results in increased abundance of Arsenic]] results in increased expression of MT2 mRNA (PMID 38157908)
- MT2 affects the susceptibility to [Cadmium Chloride co-treated with sodium arsenite] (PMID 10924798)
- MT2 gene mutant form affects the reaction [sodium arsenite results in increased expression of MTF1 mRNA] (PMID 25485709)
- MT2 gene mutant form results in increased susceptibility to sodium arsenite (PMID 25485709)
- [sodium arsenate co-treated with sodium arsenite co-treated with monomethylarsonic acid co-treated with Cacodylic Acid] results in increased expression of MT4 mRNA (PMID 34876320)
- Curcumin inhibits the reaction [sodium arsenite results in increased phosphorylation of MTOR protein] (PMID 38141737)
- salvin inhibits the reaction [sodium arsenite results in increased expression of MT-RNR1 mRNA] (PMID 35202923)
- [sodium arsenate co-treated with sodium arsenite co-treated with monomethylarsonic acid co-treated with Cacodylic Acid] results in decreased expression of MT-RNR1 mRNA (PMID 34876320)
- salvin inhibits the reaction [sodium arsenite results in increased expression of MT-RNR2 mRNA] (PMID 35202923)
- [sodium arsenate co-treated with sodium arsenite co-treated with monomethylarsonic acid co-treated with Cacodylic Acid] results in decreased expression of MT-RNR2 mRNA (PMID 34876320)
- [sodium arsenate co-treated with sodium arsenite co-treated with monomethylarsonic acid co-treated with Cacodylic Acid] results in increased expression of MVD mRNA (PMID 34876320)
- [[lead acetate results in increased abundance of Lead] co-treated with [sodium arsenite results in increased abundance of Arsenic]] results in decreased expression of MVK mRNA (PMID 38157908)
- [[lead acetate results in increased abundance of Lead] co-treated with [sodium arsenite results in increased abundance of Arsenic]] results in decreased expression of MVK protein (PMID 38157908)
- [sodium arsenate co-treated with sodium arsenite co-treated with monomethylarsonic acid co-treated with Cacodylic Acid] results in increased expression of MVK mRNA (PMID 34876320)
- [sodium arsenite results in increased abundance of Arsenic] which affects the expression of MVK mRNA (PMID 38157908)
- [sodium arsenite results in increased abundance of Arsenic] which results in decreased expression of MVK mRNA (PMID 38157908)
- [sodium arsenite results in increased abundance of Arsenic] which results in decreased expression of MVK protein (PMID 38157908)
- [sodium arsenate co-treated with sodium arsenite co-treated with monomethylarsonic acid co-treated with Cacodylic Acid] results in decreased expression of MX1 mRNA (PMID 34876320)
- [sodium arsenate co-treated with sodium arsenite co-treated with monomethylarsonic acid co-treated with Cacodylic Acid] results in increased expression of MXD3 mRNA (PMID 34876320)
- [sodium arsenate co-treated with sodium arsenite co-treated with monomethylarsonic acid co-treated with Cacodylic Acid] results in increased expression of MYBL1 mRNA (PMID 34876320)
- [OGG1 gene mutant form results in increased susceptibility to sodium arsenite] which results in decreased expression of MYC protein (PMID 26438402)
- Plant Extracts inhibits the reaction [sodium arsenite results in decreased expression of MYC protein] (PMID 27723467)
- [sodium arsenite co-treated with Tetradecanoylphorbol Acetate] results in increased expression of MYC mRNA (PMID 16368122)
- [sodium arsenite co-treated with Tetradecanoylphorbol Acetate] results in increased expression of MYC protein (PMID 16368122)
- [sodium arsenite results in increased abundance of Arsenic] which results in decreased expression of MYH6 mRNA (PMID 33481702)
- [sodium arsenite results in increased abundance of Arsenic] which results in increased expression of MYH7 mRNA (PMID 33481702)
- salvin inhibits the reaction [sodium arsenite results in decreased expression of MYLIP mRNA] (PMID 35202923)
- [sodium arsenate co-treated with sodium arsenite co-treated with monomethylarsonic acid co-treated with Cacodylic Acid] results in increased expression of MYO1G mRNA (PMID 34876320)
- [sodium arsenate co-treated with sodium arsenite co-treated with monomethylarsonic acid co-treated with Cacodylic Acid] results in decreased expression of MYOT mRNA (PMID 34876320)
- [sodium arsenate co-treated with sodium arsenite co-treated with monomethylarsonic acid co-treated with Cacodylic Acid] results in increased expression of MZB1 mRNA (PMID 34876320)
- [sodium arsenate co-treated with sodium arsenite co-treated with monomethylarsonic acid co-treated with Cacodylic Acid] results in increased expression of NAALADL1 mRNA (PMID 34876320)
- [2-(4-morpholinyl)-8-phenyl-4H-1-benzopyran-4-one co-treated with sodium arsenite] results in decreased expression of NANOG protein (PMID 23143138)
- [OGG1 gene mutant form results in increased susceptibility to sodium arsenite] which affects the expression of NANOG mRNA (PMID 26438402)
- [sodium arsenate co-treated with sodium arsenite co-treated with monomethylarsonic acid co-treated with Cacodylic Acid] results in increased expression of NAPSA mRNA (PMID 34876320)
- NCF1 protein affects the susceptibility to sodium arsenite (PMID 19033667)
- [sodium arsenate co-treated with sodium arsenite co-treated with monomethylarsonic acid co-treated with Cacodylic Acid] results in increased expression of NCF1 mRNA (PMID 34876320)
- NCL protein promotes the reaction [sodium arsenite results in increased cleavage of PARP1 protein] (PMID 25561743)
- [sodium arsenate co-treated with sodium arsenite co-treated with monomethylarsonic acid co-treated with Cacodylic Acid] results in increased expression of NCMAP mRNA (PMID 34876320)
- [sodium arsenate co-treated with sodium arsenite co-treated with monomethylarsonic acid co-treated with Cacodylic Acid] results in increased expression of NDRG1 mRNA (PMID 34876320)
- salvin inhibits the reaction [sodium arsenite results in decreased expression of NDST1 mRNA] (PMID 35202923)
- [sodium arsenate co-treated with sodium arsenite co-treated with monomethylarsonic acid co-treated with Cacodylic Acid] results in increased expression of NDST3 mRNA (PMID 34876320)
- [sodium arsenate co-treated with sodium arsenite co-treated with monomethylarsonic acid co-treated with Cacodylic Acid] results in decreased expression of NEAT1 mRNA (PMID 34876320)
- [sodium arsenate co-treated with sodium arsenite co-treated with monomethylarsonic acid co-treated with Cacodylic Acid] results in increased expression of NEB mRNA (PMID 34876320)
- [sodium arsenate co-treated with sodium arsenite co-treated with monomethylarsonic acid co-treated with Cacodylic Acid] results in increased expression of NECTIN1 mRNA (PMID 34876320)
- [[lead chloride results in increased abundance of Lead] co-treated with [sodium arsenite results in increased abundance of Arsenic]] results in decreased expression of NEDD4 protein (PMID 32179164)
- [methylmercuric chloride co-treated with [sodium arsenite results in increased abundance of Arsenic]] results in decreased expression of NEDD4 protein (PMID 32179164)
- Folic Acid inhibits the reaction [sodium arsenite results in decreased expression of NES protein] (PMID 39720976)
- Folic Acid inhibits the reaction [sodium arsenite results in decreased expression of NEUROD1 protein] (PMID 39720976)
- Folic Acid inhibits the reaction [sodium arsenite results in decreased expression of NEUROG2 protein] (PMID 39720976)
- Sorafenib inhibits the reaction [sodium arsenite results in decreased expression of NEUROG2 protein] (PMID 39720976)
- Sorafenib promotes the reaction [Folic Acid inhibits the reaction [sodium arsenite results in decreased expression of NEUROG2 protein]] (PMID 39720976)
- Acetylcysteine affects the reaction [NFE2L2 protein affects the reaction [sodium arsenite affects the expression of NFATC1 protein]] (PMID 30742845)
- Acetylcysteine affects the reaction [sodium arsenite affects the expression of NFATC1 protein] (PMID 30742845)
- NFE2L2 protein affects the reaction [sodium arsenite affects the expression of NFATC1 protein] (PMID 30742845)
- SB 203580 affects the reaction [NFE2L2 protein affects the reaction [sodium arsenite affects the expression of NFATC1 protein]] (PMID 30742845)
- SB 203580 affects the reaction [sodium arsenite affects the expression of NFATC1 protein] (PMID 30742845)
- [sodium arsenite co-treated with Ethanol] results in increased expression of NFATC3 protein (PMID 26220687)
- NFE2L1 protein alternative form inhibits the reaction [sodium arsenite results in increased cleavage of PARP1 protein] (PMID 28549828)
- NFE2L1 protein alternative form inhibits the reaction [sodium arsenite results in increased expression of NFE2L2 mRNA] (PMID 28549828)
- NFE2L1 protein alternative form inhibits the reaction [sodium arsenite results in increased expression of NFE2L2 protein] (PMID 28549828)
- NFE2L1 protein alternative form inhibits the reaction [sodium arsenite results in increased expression of NQO1 mRNA] (PMID 28549828)
- NFE2L1 protein alternative form inhibits the reaction [sodium arsenite results in increased expression of PSMA1 mRNA] (PMID 28237703)
- NFE2L1 protein alternative form results in decreased susceptibility to sodium arsenite (PMID 28549828)
- NFE2L1 protein alternative form results in increased susceptibility to sodium arsenite (PMID 28237703)
- A73025 inhibits the reaction [sodium arsenite results in decreased expression of NFE2L2 mRNA] (PMID 39653196)
- A73025 inhibits the reaction [sodium arsenite results in decreased expression of NFE2L2 protein] (PMID 39653196)
- A73025 promotes the reaction [sodium arsenite results in increased localization of NFE2L2 protein] (PMID 39653196)
- Chlorogenic Acid inhibits the reaction [sodium arsenite results in decreased expression of NFE2L2 mRNA] (PMID 33242462)
- Curcumin promotes the reaction [sodium arsenite results in increased expression of NFE2L2 mRNA] (PMID 34272803)
- Curcumin promotes the reaction [sodium arsenite results in increased expression of NFE2L2 protein] (PMID 34272803, 38141737)
- ferulic acid inhibits the reaction [[sodium arsenite results in increased abundance of Arsenic] which results in decreased expression of NFE2L2 protein] (PMID 38881217)
- Folic Acid affects the reaction [sodium arsenite results in decreased expression of and affects the localization of NFE2L2 protein modified form] (PMID 39720976)
- Melatonin inhibits the reaction [sodium arsenite results in increased localization of NFE2L2 protein] (PMID 39096306)
- mitoquinone promotes the reaction [sodium arsenite results in increased expression of NFE2L2 protein] (PMID 38653026)
- [NFE2L2 affects the susceptibility to sulforaphane] which affects the susceptibility to sodium arsenite (PMID 19303893)
- NFE2L2 gene mutant form results in increased susceptibility to sodium arsenite (PMID 29108910)
- NFE2L2 protein affects the reaction [sodium arsenite results in decreased expression of S100A9 mRNA] (PMID 33933676)
- NFE2L2 protein affects the reaction [sodium arsenite results in decreased expression of SLC10A2 mRNA] (PMID 33933676)
- NFE2L2 protein affects the reaction [sodium arsenite results in decreased expression of UGT2B37 mRNA] (PMID 33933676)
- NFE2L2 protein affects the reaction [sodium arsenite results in increased expression of SORD mRNA] (PMID 33933676)
- NFE2L2 protein affects the reaction [sodium arsenite results in increased expression of SRXN1 mRNA] (PMID 22003191)
- NFE2L2 protein affects the reaction [sodium arsenite results in increased expression of TKFC mRNA] (PMID 33933676)
- NFE2L2 protein affects the susceptibility to sodium arsenite (PMID 30742845)
- NFE2L2 protein promotes the reaction [sulforaphane results in decreased susceptibility to sodium arsenite] (PMID 20932822)
- NFE2L2 protein results in decreased susceptibility to sodium arsenite (PMID 20932822)
- Plant Extracts inhibits the reaction [sodium arsenite affects the localization of NFE2L2 protein] (PMID 27723467)
- Plant Extracts inhibits the reaction [sodium arsenite results in increased expression of NFE2L2 mRNA] (PMID 27723467)
- sodium arsenite results in decreased expression of and affects the localization of NFE2L2 protein modified form (PMID 39720976)
- sodium arsenite results in decreased expression of and results in increased localization of NFE2L2 protein (PMID 39653196)
- sodium arsenite results in decreased ubiquitination of and results in decreased degradation of and results in increased stability of and results in increased expression of NFE2L2 protein (PMID 16785233)
- [[sodium arsenite results in increased abundance of Arsenic] which co-treated with biochanin A] results in increased expression of NFE2L2 mRNA (PMID 33410021)
- [[sodium arsenite results in increased abundance of Arsenic] which co-treated with Dietary Fats] results in decreased expression of NFE2L2 protein (PMID 31238026)
- [[sodium arsenite results in increased abundance of Arsenic] which co-treated with epigallocatechin gallate] results in increased expression of NFE2L2 mRNA (PMID 33410021)
- [[sodium arsenite results in increased abundance of Arsenic] which co-treated with Phloretin] results in increased expression of NFE2L2 mRNA (PMID 33410021)
- [sodium arsenite results in increased abundance of Arsenic] which results in decreased expression of NFE2L2 protein (PMID 31238026, 38881217)
- [sodium arsenate co-treated with sodium arsenite co-treated with monomethylarsonic acid co-treated with Cacodylic Acid] results in decreased expression of NFIL3 mRNA (PMID 34876320)
- Curcumin inhibits the reaction [sodium arsenite results in increased expression of NFKB1 mRNA] (PMID 34272803)
- sodium arsenite inhibits the reaction [lipopolysaccharide, Escherichia coli O111 B4 results in increased activity of NFKB1 protein] (PMID 10896383)
- Curcumin inhibits the reaction [sodium arsenite results in increased phosphorylation of NFKBIA protein] (PMID 34272803)
- Folic Acid inhibits the reaction [sodium arsenite results in decreased phosphorylation of NFKBIA protein] (PMID 39720976)
- Melatonin inhibits the reaction [sodium arsenite results in decreased phosphorylation of NFKBIA protein] (PMID 39096306)
- salvin inhibits the reaction [sodium arsenite results in increased phosphorylation of NFKBIA protein] (PMID 29854073)
- sodium arsenite inhibits the reaction [lipopolysaccharide, Escherichia coli O111 B4 results in decreased expression of NFKBIA protein] (PMID 10896383, 12095131)
- sodium arsenite inhibits the reaction [lipopolysaccharide, Escherichia coli O111 B4 results in increased degradation of NFKBIA protein] (PMID 10896383)
- sodium arsenite inhibits the reaction [Lipopolysaccharides results in increased degradation of NFKBIA protein] (PMID 16243048, 23106696)
- sodium arsenite promotes the reaction [lipopolysaccharide, Escherichia coli O111 B4 results in increased expression of NFKBIA mRNA] (PMID 10896383)
